Organism: Homo sapiens
Source: Almen2009, functional category of intercellular communication
Parent category: ion channel

Members (7):
1. CACNA1C, CACNA1D, CACNA1E, CACNA1F, CACNA1G, CACNA1H, CACNA1S

Category: calcium